MNXR154572: Alginate lyase

Reaction: Dimmer of D mannuronate (MNXM1092893) + Trimmer of D mannuronate (MNXM1094295) = Prealginate KT2440 beta 1 4 linked copolymers of beta D mannuronic acid 5 units (MNXM1094044) + H2O (WATER)
Not balanced or not checked.
Compounds:
- Dimmer of D mannuronate (MNXM1092893; biggM:dmanur)
- Trimmer of D mannuronate (MNXM1094295; biggM:tmanur)
- Prealginate KT2440 beta 1 4 linked copolymers of beta D mannuronic acid 5 units (MNXM1094044; biggM:prealginate__M)
- H2O (WATER; mnx:WATER), H2O, charge 0, SMILES [H]O[H]

The same reaction in each source database:
- BiGG ALGL2 (Alginate lyase): Dimmer of D mannuronate + Trimmer of D mannuronate = H2O H2O + Prealginate KT2440   beta 1 4  linked copolymers of  beta D mannuronic acid  5 units
